Reaction: H+ + NADPH + O2 + 20alpha-Hydroxycholesterol <-> H2O + NADP+ + 20alpha,22beta-Dihydroxycholesterol (SABIO-RK)